SB 203347
Homo sapiens, Comparative Toxicogenomics Database, MeSH C095801

SB 203347 results in decreased activity of protein:
- PLA2G5 (PMID 9495842)
